fusaric acid biosynthesis

Organisms with evidence: Fusarium fujikuroi, Fusarium verticillioides, Fusarium oxysporum
Source: MetaCyc
The source copy stores no step order; order and directions below are inferred from shared metabolites.

Identifier: PWY-7672
Pathway class: Polyketide Biosynthesis
Expected taxonomic range: Fungi

Reaction steps:
1. a triketide-[acp] + oxaloacetate + ammonium => fusarate + 3 H2O + a soluble [acyl-carrier protein] (RXN-16718)
   enzyme: amino acid hydrolase [Gibberella fujikuroi], encoded by FUB4 (FFUJ_02108)
   enzyme: amino acid hydrolase [Gibberella moniliformis], encoded by FUB4 (FVEG_12520)
   follows step 2
2. 3 acetyl-CoA + a soluble [acyl-carrier protein] + 3 NADPH + 3 H+ => a triketide-[acp] + 3 coenzyme A + CO2 + H2O + 3 NADP+ (EC 2.3.1.-; RXN-16717)
   enzyme: fusaric acid synthase [Gibberella moniliformis], encoded by FUB1 (FVEG_12523)
   enzyme: fusaric acid synthase [Gibberella fujikuroi], encoded by FUB1 (FFUJ_02105)
   enzyme: fusaric acid synthase [Fusarium oxysporum], encoded by FUB1 (FOXG_15248)
3. fusarate => fusarinolate (RXN-16719)
   no enzyme is linked to this step in the database
   follows step 1
4. fusarate => 9,10-dehydrofusarate (RXN-16720)
   no enzyme is linked to this step in the database
   follows step 1
5. fusarate => methyl fusarate (RXN-16721)
   no enzyme is linked to this step in the database
   follows step 1

Genes (2): FUB4, FUB1
